# C1c-C5a:N1a+*-*+O5a:C6a+R-C6a+R
KEGG reaction class RC00025 (atom-type changes at the reaction centre, the different atoms and the matched atoms)

[Substrate-product pairs]
* Amino acid / 2-Oxo acid
* L-Amino acid / 2-Oxo acid
* 2-Oxo acid / D-Amino acid
* 2-Oxo acid / alpha-Amino acid

[Reactions]
* alpha-Amino acid + H2O + NAD+ <=> 2-Oxo acid + Ammonia + NADH + H+ (R00145)
* alpha-Amino acid + H2O + NADP+ <=> 2-Oxo acid + Ammonia + NADPH + H+ (R00146)
* L-Aspartate + 2-Oxo acid <=> alpha-Amino acid + Oxaloacetate (R00493)
* L-Amino acid + NAD+ + H2O <=> 2-Oxo acid + Ammonia + NADH + H+ (R01258)
* L-Amino acid + H2O + Oxygen <=> 2-Oxo acid + Ammonia + Hydrogen peroxide (R01259)
* L-Alanine + 2-Oxo acid <=> Pyruvate + L-Amino acid (R01261)
* 2-Oxo acid + L-Glutamate <=> alpha-Amino acid + 2-Oxoglutarate (R01339)
* D-Amino acid + H2O + Oxygen <=> 2-Oxo acid + Ammonia + Hydrogen peroxide (R01340)
* alpha-Amino acid + H2O + Acceptor <=> 2-Oxo acid + Ammonia + Reduced acceptor (R01342)
* L-Ornithine + 2-Oxo acid <=> L-Glutamate 5-semialdehyde + L-Amino acid (R01343)
* D-Amino acid + Pyruvate <=> 2-Oxo acid + D-Alanine (R01344)
* L-Asparagine + 2-Oxo acid <=> 2-Oxosuccinamate + L-Amino acid (R01346)
* D-Ornithine + 2-Oxo acid <=> 5-Amino-2-oxopentanoic acid + D-Amino acid (R02459)
* D-Lysine + 2-Oxo acid <=> 6-Amino-2-oxohexanoate + D-Amino acid (R02851)
* D-Arginine + 2-Oxo acid <=> 5-Guanidino-2-oxopentanoate + D-Amino acid (R02924)
* 5-Hydroxykynurenine + 2-Oxo acid <=> 4-(2-Amino-5-hydroxyphenyl)-2,4-dioxobutanoate + Amino acid (R04913)
* alpha-Amino acid + H2O + Oxygen <=> 2-Oxo acid + Ammonia + Hydrogen peroxide (R06124)
* alpha-Amino acid <=> 2-Oxo acid + Ammonia (R06131)
* D-Amino acid + H2O + Acceptor <=> 2-Oxo acid + Ammonia + Reduced acceptor (R07166)
* L-Methionine + 2-Oxo acid <=> 4-Methylthio-2-oxobutanoic acid + L-Amino acid (R08618)
* 2-Oxo-5-methylthiopentanoic acid + L-Amino acid <=> Homomethionine + 2-Oxo acid (R08622)
* 2-Oxo-6-methylthiohexanoic acid + L-Amino acid <=> Dihomomethionine + 2-Oxo acid (R08626)
* 2-Oxo-7-methylthioheptanoic acid + L-Amino acid <=> Trihomomethionine + 2-Oxo acid (R08630)
* 2-Oxo-8-methylthiooctanoic acid + L-Amino acid <=> Tetrahomomethionine + 2-Oxo acid (R08638)
* 2-Oxo-9-methylthiononanoic acid + L-Amino acid <=> Pentahomomethionine + 2-Oxo acid (R08643)
* 2-Oxo-10-methylthiodecanoic acid + L-Amino acid <=> Hexahomomethionine + 2-Oxo acid (R08647)
* Amino acid + 2-Oxo acid <=> Amino acid + 2-Oxo acid (R08679)
* Aliphatic oxo acid + Amino acid <=> Homoamino acid + 2-Oxo acid (R08683)
* D-Amino acid + H2O + Quinone <=> 2-Oxo acid + Ammonia + Hydroquinone (R09493)
* L-Phenylalanine + 2-Oxo acid <=> Phenylpyruvate + L-Amino acid (R10499)
* 2-Oxo-4-phenylbutyric acid + L-Amino acid <=> L-Homophenylalanine + 2-Oxo acid (R10503)

[Orthologs]
* D-amino-acid dehydrogenase [EC:1.4.5.1] (K00285)
* D-alanine transaminase [EC:2.6.1.21] (K00824)
* branched-chain amino acid aminotransferase [EC:2.6.1.42] (K00826)
* methionine transaminase [EC:2.6.1.88] (K21346)
* asparagine---oxo-acid transaminase [EC:2.6.1.14] (K22457)
